MNXR111983: reaction in the MetaNetX namespace

Reaction: Noroxopluviine = 4'-O-methylnorbelladine
Not balanced or not checked.
Compounds:
- Noroxopluviine (MNXM165027; chebi:182019), C16H17NO3, charge 0, SMILES COC1=CC2=C(C=C1O)CN1CCC3=CCC(=O)[C@@H]2[C@@H]31
- 4'-O-methylnorbelladine (MNXM4996; chebi:133993), C16H20NO3, charge 1, SMILES COC1=C(O)C=C(C[NH2+]CCC2=CC=C(O)C=C2)C=C1

The same reaction in each source database:
- KEGG R08438: 4'-O-Methylnorbelladine <=> Noroxopluviine
